Pathway: L-arginine degradation via AST pathway
Organism: Aeromonas salmonicida (strain A449)

Class: Amino-acid degradation

Sub-pathway: L-glutamate and succinate from L-arginine
Step 4 of 5: N-succinylglutamate 5-semialdehyde dehydrogenase, gene astD (ASA_1136), UniProt A4SK35, EC 1.2.1.71
  N-succinyl-L-glutamate 5-semialdehyde + NAD(+) + H2O = N-succinyl-L-glutamate + NADH + 2 H(+) [RHEA:10812]
  Function: Catalyzes the NAD-dependent reduction of succinylglutamate semialdehyde into succinylglutamate.
  Evidence for the pathway: by sequence model
